Curated chemical-gene interactions, Comparative Toxicogenomics Database (part 2 of 2)
Organism: Homo sapiens

- [Glycochenodeoxycholic Acid co-treated with Deoxycholic Acid co-treated with Chenodeoxycholic Acid co-treated with Glycodeoxycholic Acid co-treated with Glycocholic Acid co-treated with the compound] results in increased expression of IFI16 mRNA (PMID 33819548)
- [Glycochenodeoxycholic Acid co-treated with Deoxycholic Acid co-treated with Chenodeoxycholic Acid co-treated with Glycodeoxycholic Acid co-treated with Glycocholic Acid co-treated with the compound] results in increased expression of IFI27 mRNA (PMID 33819548)
- [Glycochenodeoxycholic Acid co-treated with Deoxycholic Acid co-treated with Chenodeoxycholic Acid co-treated with Glycodeoxycholic Acid co-treated with Glycocholic Acid co-treated with the compound] results in increased expression of IL1R1 mRNA (PMID 33819548)
- [the compound co-treated with Glycochenodeoxycholic Acid co-treated with Deoxycholic Acid co-treated with Chenodeoxycholic Acid co-treated with Glycodeoxycholic Acid co-treated with Glycocholic Acid] results in increased expression of IL1RL1 mRNA (PMID 34589561)
- [the compound co-treated with Glycochenodeoxycholic Acid co-treated with Deoxycholic Acid co-treated with Chenodeoxycholic Acid co-treated with Glycodeoxycholic Acid co-treated with Glycocholic Acid] results in increased expression of IL6 mRNA (PMID 34589561)
- [Glycochenodeoxycholic Acid co-treated with Deoxycholic Acid co-treated with Chenodeoxycholic Acid co-treated with Glycodeoxycholic Acid co-treated with Glycocholic Acid co-treated with the compound] results in decreased expression of JUN mRNA (PMID 33819548)
- [Glycochenodeoxycholic Acid co-treated with Deoxycholic Acid co-treated with Chenodeoxycholic Acid co-treated with Glycodeoxycholic Acid co-treated with Glycocholic Acid co-treated with the compound] results in increased expression of JUN mRNA (PMID 33819548)
- [the compound co-treated with Glycochenodeoxycholic Acid co-treated with Deoxycholic Acid co-treated with Chenodeoxycholic Acid co-treated with Glycodeoxycholic Acid co-treated with Glycocholic Acid] results in increased expression of LCN2 mRNA (PMID 34589561)
- [the compound co-treated with Glycochenodeoxycholic Acid co-treated with Deoxycholic Acid co-treated with Chenodeoxycholic Acid co-treated with Glycodeoxycholic Acid co-treated with Glycocholic Acid] results in decreased expression of LEAP2 mRNA (PMID 34589561)
- [Glycochenodeoxycholic Acid co-treated with Deoxycholic Acid co-treated with Chenodeoxycholic Acid co-treated with Glycodeoxycholic Acid co-treated with Glycocholic Acid co-treated with the compound] results in decreased expression of LIPC mRNA (PMID 33819548)
- [Glycochenodeoxycholic Acid co-treated with Deoxycholic Acid co-treated with Chenodeoxycholic Acid co-treated with Glycodeoxycholic Acid co-treated with Glycocholic Acid co-treated with the compound] results in increased expression of LY96 mRNA (PMID 33819548)
- [Glycochenodeoxycholic Acid co-treated with Deoxycholic Acid co-treated with Chenodeoxycholic Acid co-treated with Glycodeoxycholic Acid co-treated with Glycocholic Acid co-treated with the compound] results in decreased expression of MAF mRNA (PMID 33819548)
- [Glycochenodeoxycholic Acid co-treated with Deoxycholic Acid co-treated with Chenodeoxycholic Acid co-treated with Glycodeoxycholic Acid co-treated with Glycocholic Acid co-treated with the compound] results in increased expression of MAFF mRNA (PMID 33819548)
- [Glycochenodeoxycholic Acid co-treated with Deoxycholic Acid co-treated with Chenodeoxycholic Acid co-treated with Glycodeoxycholic Acid co-treated with Glycocholic Acid co-treated with the compound] results in increased expression of MAP2K2 mRNA (PMID 33819548)
- [Glycochenodeoxycholic Acid co-treated with Deoxycholic Acid co-treated with Chenodeoxycholic Acid co-treated with Glycodeoxycholic Acid co-treated with Glycocholic Acid co-treated with the compound] results in decreased expression of MAP2K6 mRNA (PMID 33819548)
- [Glycochenodeoxycholic Acid co-treated with Deoxycholic Acid co-treated with Chenodeoxycholic Acid co-treated with Glycodeoxycholic Acid co-treated with Glycocholic Acid co-treated with the compound] results in increased expression of MAP3K5 mRNA (PMID 33819548)
- [Glycochenodeoxycholic Acid co-treated with Deoxycholic Acid co-treated with Chenodeoxycholic Acid co-treated with Glycodeoxycholic Acid co-treated with Glycocholic Acid co-treated with the compound] results in increased expression of MAPKAPK3 mRNA (PMID 33819548)
- [the compound co-treated with Glycochenodeoxycholic Acid co-treated with Deoxycholic Acid co-treated with Chenodeoxycholic Acid co-treated with Glycodeoxycholic Acid co-treated with Glycocholic Acid] results in increased expression of MEDAG mRNA (PMID 34589561)
- [Glycochenodeoxycholic Acid co-treated with Deoxycholic Acid co-treated with Chenodeoxycholic Acid co-treated with Glycodeoxycholic Acid co-treated with Glycocholic Acid co-treated with the compound] results in increased expression of MGST1 mRNA (PMID 33819548)
- [Glycochenodeoxycholic Acid co-treated with Deoxycholic Acid co-treated with Chenodeoxycholic Acid co-treated with Glycodeoxycholic Acid co-treated with Glycocholic Acid co-treated with the compound] results in increased expression of MLKL mRNA (PMID 33819548)
- [the compound co-treated with Glycochenodeoxycholic Acid co-treated with Deoxycholic Acid co-treated with Chenodeoxycholic Acid co-treated with Glycodeoxycholic Acid co-treated with Glycocholic Acid] results in increased expression of MMP1 mRNA (PMID 34589561)
- [the compound co-treated with Glycochenodeoxycholic Acid co-treated with Deoxycholic Acid co-treated with Chenodeoxycholic Acid co-treated with Glycodeoxycholic Acid co-treated with Glycocholic Acid] results in increased expression of MMP10 mRNA (PMID 34589561)
- [Glycochenodeoxycholic Acid co-treated with Deoxycholic Acid co-treated with Chenodeoxycholic Acid co-treated with Glycodeoxycholic Acid co-treated with Glycocholic Acid co-treated with the compound] results in decreased expression of MMUT mRNA (PMID 33819548)
- [Glycochenodeoxycholic Acid co-treated with Deoxycholic Acid co-treated with Chenodeoxycholic Acid co-treated with Glycodeoxycholic Acid co-treated with Glycocholic Acid co-treated with the compound] results in decreased expression of MTTP mRNA (PMID 33819548)
- [the compound co-treated with Glycochenodeoxycholic Acid co-treated with Deoxycholic Acid co-treated with Chenodeoxycholic Acid co-treated with Glycodeoxycholic Acid co-treated with Glycocholic Acid] results in decreased expression of MTTP mRNA (PMID 34589561)
- [Glycochenodeoxycholic Acid co-treated with Deoxycholic Acid co-treated with Chenodeoxycholic Acid co-treated with Glycodeoxycholic Acid co-treated with Glycocholic Acid co-treated with the compound] results in decreased expression of NR0B2 mRNA (PMID 33819548)
- [Glycochenodeoxycholic Acid co-treated with Deoxycholic Acid co-treated with Chenodeoxycholic Acid co-treated with Glycodeoxycholic Acid co-treated with Glycocholic Acid co-treated with the compound] results in decreased expression of NR1H4 mRNA (PMID 33819548)
- [Glycochenodeoxycholic Acid co-treated with Deoxycholic Acid co-treated with Chenodeoxycholic Acid co-treated with Glycodeoxycholic Acid co-treated with Glycocholic Acid co-treated with the compound] results in decreased expression of NR1I2 mRNA (PMID 33819548)
- [Glycochenodeoxycholic Acid co-treated with Deoxycholic Acid co-treated with Chenodeoxycholic Acid co-treated with Glycodeoxycholic Acid co-treated with Glycocholic Acid co-treated with the compound] results in decreased expression of NR1I3 mRNA (PMID 33819548)
- [the compound co-treated with Glycochenodeoxycholic Acid co-treated with Deoxycholic Acid co-treated with Chenodeoxycholic Acid co-treated with Glycodeoxycholic Acid co-treated with Glycocholic Acid] results in decreased expression of OTC mRNA (PMID 34589561)
- [Glycochenodeoxycholic Acid co-treated with Deoxycholic Acid co-treated with Chenodeoxycholic Acid co-treated with Glycodeoxycholic Acid co-treated with Glycocholic Acid co-treated with the compound] results in decreased expression of PAH mRNA (PMID 33819548)
- [the compound co-treated with Glycochenodeoxycholic Acid co-treated with Deoxycholic Acid co-treated with Chenodeoxycholic Acid co-treated with Glycodeoxycholic Acid co-treated with Glycocholic Acid] results in increased expression of PI3 mRNA (PMID 34589561)
- [Glycochenodeoxycholic Acid co-treated with Deoxycholic Acid co-treated with Chenodeoxycholic Acid co-treated with Glycodeoxycholic Acid co-treated with Glycocholic Acid co-treated with the compound] results in increased expression of PIK3C2A mRNA (PMID 33819548)
- [Glycochenodeoxycholic Acid co-treated with Deoxycholic Acid co-treated with Chenodeoxycholic Acid co-treated with Glycodeoxycholic Acid co-treated with Glycocholic Acid co-treated with the compound] results in decreased expression of PIK3C2G mRNA (PMID 33819548)
- [Glycochenodeoxycholic Acid co-treated with Deoxycholic Acid co-treated with Chenodeoxycholic Acid co-treated with Glycodeoxycholic Acid co-treated with Glycocholic Acid co-treated with the compound] results in increased expression of PIK3R3 mRNA (PMID 33819548)
- [the compound co-treated with Glycochenodeoxycholic Acid co-treated with Deoxycholic Acid co-treated with Chenodeoxycholic Acid co-treated with Glycodeoxycholic Acid co-treated with Glycocholic Acid] results in increased expression of PNLIPRP3 mRNA (PMID 34589561)
- [Glycochenodeoxycholic Acid co-treated with Deoxycholic Acid co-treated with Chenodeoxycholic Acid co-treated with Glycodeoxycholic Acid co-treated with Glycocholic Acid co-treated with the compound] results in decreased expression of PPP1R3C mRNA (PMID 33819548)
- [Glycochenodeoxycholic Acid co-treated with Deoxycholic Acid co-treated with Chenodeoxycholic Acid co-treated with Glycodeoxycholic Acid co-treated with Glycocholic Acid co-treated with the compound] results in increased expression of PRKD3 mRNA (PMID 33819548)
- [the compound co-treated with Glycochenodeoxycholic Acid co-treated with Deoxycholic Acid co-treated with Chenodeoxycholic Acid co-treated with Glycodeoxycholic Acid co-treated with Glycocholic Acid] results in increased expression of PTGS2 mRNA (PMID 34589561)
- [the compound co-treated with Glycochenodeoxycholic Acid co-treated with Deoxycholic Acid co-treated with Chenodeoxycholic Acid co-treated with Glycodeoxycholic Acid co-treated with Glycocholic Acid] results in increased expression of PTX3 mRNA (PMID 34589561)
- [Glycochenodeoxycholic Acid co-treated with Deoxycholic Acid co-treated with Chenodeoxycholic Acid co-treated with Glycodeoxycholic Acid co-treated with Glycocholic Acid co-treated with the compound] results in increased expression of RARA mRNA (PMID 33819548)
- [Glycochenodeoxycholic Acid co-treated with Deoxycholic Acid co-treated with Chenodeoxycholic Acid co-treated with Glycodeoxycholic Acid co-treated with Glycocholic Acid co-treated with the compound] results in increased expression of RASD1 mRNA (PMID 33819548)
- [Glycochenodeoxycholic Acid co-treated with Deoxycholic Acid co-treated with Chenodeoxycholic Acid co-treated with Glycodeoxycholic Acid co-treated with Glycocholic Acid co-treated with the compound] results in decreased expression of RDH16 mRNA (PMID 33819548)
- [the compound co-treated with Glycochenodeoxycholic Acid co-treated with Deoxycholic Acid co-treated with Chenodeoxycholic Acid co-treated with Glycodeoxycholic Acid co-treated with Glycocholic Acid] results in decreased expression of SERPINA7 mRNA (PMID 34589561)
- [Glycochenodeoxycholic Acid co-treated with Deoxycholic Acid co-treated with Chenodeoxycholic Acid co-treated with Glycodeoxycholic Acid co-treated with Glycocholic Acid co-treated with the compound] results in increased expression of SERPINE1 mRNA (PMID 33819548)
- [the compound co-treated with Glycochenodeoxycholic Acid co-treated with Deoxycholic Acid co-treated with Chenodeoxycholic Acid co-treated with Glycodeoxycholic Acid co-treated with Glycocholic Acid] results in increased expression of SERPINE2 mRNA (PMID 34589561)
- [Glycochenodeoxycholic Acid co-treated with Deoxycholic Acid co-treated with Chenodeoxycholic Acid co-treated with Glycodeoxycholic Acid co-treated with Glycocholic Acid co-treated with the compound] results in decreased expression of SLC10A1 mRNA (PMID 33819548)
- [Glycochenodeoxycholic Acid co-treated with Deoxycholic Acid co-treated with Chenodeoxycholic Acid co-treated with Glycodeoxycholic Acid co-treated with Glycocholic Acid co-treated with the compound] results in decreased expression of SLC22A1 mRNA (PMID 33819548)
- [the compound co-treated with Glycochenodeoxycholic Acid co-treated with Deoxycholic Acid co-treated with Chenodeoxycholic Acid co-treated with Glycodeoxycholic Acid co-treated with Glycocholic Acid] results in decreased expression of SLC22A1 mRNA (PMID 34589561)
- [the compound co-treated with Glycochenodeoxycholic Acid co-treated with Deoxycholic Acid co-treated with Chenodeoxycholic Acid co-treated with Glycodeoxycholic Acid co-treated with Glycocholic Acid] results in decreased expression of SLC22A7 mRNA (PMID 34589561)
- [the compound co-treated with Glycochenodeoxycholic Acid co-treated with Deoxycholic Acid co-treated with Chenodeoxycholic Acid co-treated with Glycodeoxycholic Acid co-treated with Glycocholic Acid] results in decreased expression of SLC2A2 mRNA (PMID 34589561)
- [the compound co-treated with Glycochenodeoxycholic Acid co-treated with Deoxycholic Acid co-treated with Chenodeoxycholic Acid co-treated with Glycodeoxycholic Acid co-treated with Glycocholic Acid] results in increased expression of SLC39A8 mRNA (PMID 34589561)
- [the compound co-treated with Glycochenodeoxycholic Acid co-treated with Deoxycholic Acid co-treated with Chenodeoxycholic Acid co-treated with Glycodeoxycholic Acid co-treated with Glycocholic Acid] results in increased expression of SLC5A3 mRNA (PMID 34589561)
- SLC6A3 gene SNP affects the susceptibility to [6-hydroxy-5-((p- sulfophenyl)azo)-2-naphthalenesulfonic acid disodium salt co-treated with azo rubin S co-treated with the compound co-treated with ponceau 4R co-treated with Sodium Benzoate] (PMID 20551163)
- [Glycochenodeoxycholic Acid co-treated with Deoxycholic Acid co-treated with Chenodeoxycholic Acid co-treated with Glycodeoxycholic Acid co-treated with Glycocholic Acid co-treated with the compound] results in decreased expression of SLCO1B1 mRNA (PMID 33819548)
- [Glycochenodeoxycholic Acid co-treated with Deoxycholic Acid co-treated with Chenodeoxycholic Acid co-treated with Glycodeoxycholic Acid co-treated with Glycocholic Acid co-treated with the compound] results in increased expression of SOD2 mRNA (PMID 33819548)
- [Glycochenodeoxycholic Acid co-treated with Deoxycholic Acid co-treated with Chenodeoxycholic Acid co-treated with Glycodeoxycholic Acid co-treated with Glycocholic Acid co-treated with the compound] results in decreased expression of SORL1 mRNA (PMID 33819548)
- [Glycochenodeoxycholic Acid co-treated with Deoxycholic Acid co-treated with Chenodeoxycholic Acid co-treated with Glycodeoxycholic Acid co-treated with Glycocholic Acid co-treated with the compound] results in decreased expression of SREBF1 mRNA (PMID 33819548)
- [Glycochenodeoxycholic Acid co-treated with Deoxycholic Acid co-treated with Chenodeoxycholic Acid co-treated with Glycodeoxycholic Acid co-treated with Glycocholic Acid co-treated with the compound] results in decreased expression of SULT2A1 mRNA (PMID 33819548)
- [the compound co-treated with Glycochenodeoxycholic Acid co-treated with Deoxycholic Acid co-treated with Chenodeoxycholic Acid co-treated with Glycodeoxycholic Acid co-treated with Glycocholic Acid] results in decreased expression of SULT2A1 mRNA (PMID 34589561)
- Fulvestrant inhibits the reaction [the compound results in increased expression of TFF1 mRNA] (PMID 22562034)
- [the compound co-treated with Glycochenodeoxycholic Acid co-treated with Deoxycholic Acid co-treated with Chenodeoxycholic Acid co-treated with Glycodeoxycholic Acid co-treated with Glycocholic Acid] results in increased expression of TFPI2 mRNA (PMID 34589561)
- [Glycochenodeoxycholic Acid co-treated with Deoxycholic Acid co-treated with Chenodeoxycholic Acid co-treated with Glycodeoxycholic Acid co-treated with Glycocholic Acid co-treated with the compound] results in increased expression of TLR3 mRNA (PMID 33819548)
- [Glycochenodeoxycholic Acid co-treated with Deoxycholic Acid co-treated with Chenodeoxycholic Acid co-treated with Glycodeoxycholic Acid co-treated with Glycocholic Acid co-treated with the compound] results in increased expression of TLR4 mRNA (PMID 33819548)
- [the compound co-treated with Glycochenodeoxycholic Acid co-treated with Deoxycholic Acid co-treated with Chenodeoxycholic Acid co-treated with Glycodeoxycholic Acid co-treated with Glycocholic Acid] results in increased expression of TMEM171 mRNA (PMID 34589561)
- [the compound co-treated with Glycochenodeoxycholic Acid co-treated with Deoxycholic Acid co-treated with Chenodeoxycholic Acid co-treated with Glycodeoxycholic Acid co-treated with Glycocholic Acid] results in increased expression of TNC mRNA (PMID 34589561)
- [the compound co-treated with Glycochenodeoxycholic Acid co-treated with Deoxycholic Acid co-treated with Chenodeoxycholic Acid co-treated with Glycodeoxycholic Acid co-treated with Glycocholic Acid] results in increased expression of TNFAIP6 mRNA (PMID 34589561)
- [Glycochenodeoxycholic Acid co-treated with Deoxycholic Acid co-treated with Chenodeoxycholic Acid co-treated with Glycodeoxycholic Acid co-treated with Glycocholic Acid co-treated with the compound] results in increased expression of TNFRSF9 mRNA (PMID 33819548)
- [Glycochenodeoxycholic Acid co-treated with Deoxycholic Acid co-treated with Chenodeoxycholic Acid co-treated with Glycodeoxycholic Acid co-treated with Glycocholic Acid co-treated with the compound] results in decreased expression of TNFSF10 mRNA (PMID 33819548)
- [Glycochenodeoxycholic Acid co-treated with Deoxycholic Acid co-treated with Chenodeoxycholic Acid co-treated with Glycodeoxycholic Acid co-treated with Glycocholic Acid co-treated with the compound] results in increased expression of TNFSF11 mRNA (PMID 33819548)
- [Glycochenodeoxycholic Acid co-treated with Deoxycholic Acid co-treated with Chenodeoxycholic Acid co-treated with Glycodeoxycholic Acid co-treated with Glycocholic Acid co-treated with the compound] results in decreased expression of UGT2B4 mRNA (PMID 33819548)
- [the compound co-treated with Glycochenodeoxycholic Acid co-treated with Deoxycholic Acid co-treated with Chenodeoxycholic Acid co-treated with Glycodeoxycholic Acid co-treated with Glycocholic Acid] results in increased expression of WFDC21P mRNA (PMID 34589561)
- [the compound co-treated with Glycochenodeoxycholic Acid co-treated with Deoxycholic Acid co-treated with Chenodeoxycholic Acid co-treated with Glycodeoxycholic Acid co-treated with Glycocholic Acid] results in increased expression of ZC3H12A mRNA (PMID 34589561)

Effects on cell and tissue processes:
- the compound affects amyloid fibril formation (PMID 29028503)
- [HNMT gene SNP affects the susceptibility to [6-hydroxy-5-((p- sulfophenyl)azo)-2-naphthalenesulfonic acid disodium salt co-treated with azo rubin S co-treated with the compound co-treated with ponceau 4R co-treated with Sodium Benzoate]] which affects behavior (PMID 20551163)
- [SLC6A3 gene SNP affects the susceptibility to [6-hydroxy-5-((p- sulfophenyl)azo)-2-naphthalenesulfonic acid disodium salt co-treated with azo rubin S co-treated with the compound co-treated with ponceau 4R co-treated with Sodium Benzoate]] which affects behavior (PMID 20551163)
- the compound affects behavior, in Brain (PMID 3395307)
- the compound results in decreased cellular metabolic process, in Hepatocytes, Cell Line (PMID 33819548)
- the compound results in decreased cellular metabolic process, in Stomach, Mucous Membrane, Cell Line (PMID 36564854)
- the compound results in decreased cellular metabolic process, in Fibroblasts, Cell Line (PMID 36564854)
- the compound results in increased cellular metabolic process, in Hepatocytes, Spheroids, Cellular (PMID 34681664)
- [the compound results in increased cellular metabolic process] which results in increased abundance of Adenosine Triphosphate, in Hepatocytes, Spheroids, Cellular (PMID 34681664)
- the compound affects histamine secretion, in Leukocytes (PMID 6189363)
- the compound results in increased histamine secretion, in Blood, Plasma, Urine (PMID 2445985)
- [the compound results in increased histamine secretion mediated by IgE immunoglobulin] which results in increased secretion of Histamine, in Basophils (PMID 24153330)
- the compound affects icosanoid metabolic process, in Neutrophils (PMID 29290353)
- [the compound affects icosanoid metabolic process] which results in increased abundance of F2-Isoprostanes, in Neutrophils (PMID 29290353)
- the compound results in increased irritable aggressive behavior, in Brain (PMID 3395307)
- the compound affects leukotriene metabolic process, in Neutrophils (PMID 29290353)
- [the compound affects leukotriene metabolic process] which results in increased abundance of Leukotriene B4, in Neutrophils (PMID 29290353)
- the compound results in increased leukotriene production involved in inflammatory response, in Neutrophils (PMID 29290353)
- the compound results in increased lipid droplet formation, in Liver, Cell Line (PMID 37046073)
- the compound affects micronucleus organization, in Lymphocytes (PMID 28264634)
- the compound results in increased negative regulation of cell division, in Blood Cells (PMID 20667460)
- the compound results in increased prostaglandin production involved in inflammatory response, in Neutrophils (PMID 29290353)
- [the compound results in increased serotonin secretion] which results in increased secretion of Serotonin, in Pancreas, Cell Line, Tumor (PMID 36539404)
- the compound results in decreased viral process, in Muscles, Cell Line, Tumor (PMID 31167919)

Compound: Tartrazine (MeSH D013645)
